Type: synthetic organic

Targets:
1. A1 receptor [ADORA1] (agonist, selective; pKi 6.5; human; PMID 12109910, 17126322)
2. A2A receptor [ADORA2A] (agonist, selective; pKi 5.9; human; PMID 12109910, 17126322)
3. A2B receptor [ADORA2B] (agonist, selective; pKi 4.5; human; PMID 12109910, 17126322)
4. A3 receptor [ADORA3] (agonist, selective; pKi 9.0; human; PMID 12109910, 17126322)

Ligand: HEMADO